SynGO synapse annotation of Kcnj3
GO-CAM causal activity model. Organism: Rattus norvegicus.
Rationale: p.1148: (A) Whole-cell currents recorded from oocytes injected with cRNA for m2 muscarinic receptor and GIRK1 with or without CIR ( 8 ng) -- Highlighted 08 Mar 2017. rule: NAS_MFCC-BP rationale: Protein has voltage-gated ion channel activity and is localized in teh presynaptic membrane (show with high-resolution technique). The inference to term 'voltage-gated ion channel activity involved in regulation of presynaptic membrane potential (GO:0099508)' is trivial and non-controversial. Pinf_CC: [P63250] SyNGO ID 284 (PMID:19558451, EM). Experimental description: Ref in MM p.1153: Mutant channelswere madeusing standardpolymerasechain reaction(PCR)andmolecularcloningtechniquesandwereverifiedby DNA sequencing. Based on the alignmentof GIRK1 and IRK1 (Kubo et al. 1993: vp.1155: ubo, Y., Baldwin, T.J., Jan, YN., and Jan, L.Y. (1993a). Primary structure and functional expression of a mouse inward rectifier potassium channel. Nature 362, 127-133. -- Highlighted 08 Mar 2017 14/3/2017 Pim - Species info traced back to PMID:8022483 that states "Having cloned the **rat** muscarinic potassium channel, GRIK1, we used ..."
Gene products: Kcnj3

Annotated activities:
1. voltage-gated monoatomic ion channel activity involved in regulation of presynaptic membrane potential, enabled by Kcnj3 [PMID 7576657]